pentachlorobenzene
Sus scrofa, Comparative Toxicogenomics Database, MeSH C003060

Pentachlorobenzene results in increased expression of protein:
- CYP11A1, CYP17A1, CYP19A1 (PMID 21296658)
